Reaction: adenosylcob(III)inamide-GDP + 5-methoxy-6-methylbenzimidazole ribotide phosphate = GMP + 2 H(+) + 5-methoxy-6-methylbenzimidazolyl cobamide 5'-phosphate
Mass and charge balanced.

The same reaction in each source database:
- MetaCyc: adenosylcobinamide-GDP + 5-methoxy-6-methylbenzimidazole ribotide phosphate => Coalpha-[alpha-(5-methoxy-6-methylbenzimidazolyl)]-Cobeta-adenosylcobamide 5'-phosphate + GMP + H+
- ModelSEED: Adenosylcobinamide-GDP + 5-methoxy-6-methylbenzimidazole ribotide phosphate = H+ + GMP + 5-methoxy-6-methylbenzimidazolyl cobamide 5'-phosphate

Names: adenosylcobinamide-GDP ribazoletransferase
EC numbers: 2.7.8.26 (adenosylcobinamide-GDP ribazoletransferase)
Source identifiers: MetaCyc RXN-19305, ModelSEED rxn42470
MetaNetX MNXR184628
